ProBDNF and its receptors in immune-mediated inflammatory diseases: novel insights into the regulation of metabolism and mitochondria
ProBDNF and its receptors in immune-mediated inflammatory diseases: novel insights into the regulation of metabolism and mitochondria. Qiao Li, et al. Front Immunol. 2023;14:1155333. PMC10151479, F5

ProBDNF/p75NTRsignaling in SLE B cells. ProBDNF/p75NTRsignaling promotes B cell differentiation, proliferation, release of proinflammatory cytokines and autoantibody production and mitochondrial respiratory chain complex assembly. Mitochondria damage and dysfunction including decreased mitochondria membrane potential and enhanced OXPHOS and mitochondria mass, which may increase disease activity through inhibiting plasmablast differentiation by proBDNF/p75NTRsignaling pathway.
